Reaction: 2 H(+) + aklaviketone + NADPH = NADP(+) + aklavinone
Mass and charge balanced.
Compounds:
- H(+) (MNXM1; mnx:PROTON), H, charge 1, SMILES [H+]
- aklaviketone (MNXM7037; chebi:77994), C22H17O8, charge -1, SMILES CC[C@@]1(O)CC(=O)C2=C(C=C3C(=O)C4=C(C(=O)C3=C2[O-])C(O)=CC=C4)[C@H]1C(=O)OC
- NADPH (MNXM738702; chebi:57783), C21H26N7O17P3, charge -4, SMILES NC(=O)C1=CN([C@@H]2O[C@H](COP(=O)([O-])OP(=O)([O-])OC[C@H]3O[C@@H](N4C=NC5=C4N=CN=C5N)[C@H](OP(=O)([O-])[O-])[C@@H]3O)[C@@H](O)[C@H]2O)C=CC1
- NADP(+) (MNXM5; chebi:58349), C21H25N7O17P3, charge -3, SMILES NC(=O)C1=CC=C[N+]([C@@H]2O[C@H](COP(=O)([O-])OP(=O)([O-])OC[C@H]3O[C@@H](N4C=NC5=C4N=CN=C5N)[C@H](OP(=O)([O-])[O-])[C@@H]3O)[C@@H](O)[C@H]2O)=C1
- aklavinone (MNXM6156; chebi:31181), C22H20O8, charge 0, SMILES CC[C@@]1(O)C[C@H](O)C2=C(C=C3C(=O)C4=C(C(=O)C3=C2O)C(O)=CC=C4)[C@H]1C(=O)OC

The same reaction in each source database:
- KEGG: Aklaviketone + NADPH + H+ <=> Aklavinone + NADP+
- MetaCyc: aklavinone + NADP+ <= aklaviketone + NADPH + H+
- Rhea: aklavinone + NADP(+) = aklaviketone + NADPH + 2 H(+)
- ModelSEED: NADPH + H+ + Aklaviketone = NADP + Aklavinone

Names: aklavinone:NADP+ 7-oxidoreductase; aklaviketone reductase
EC numbers: 1.1.1.362 (aklaviketone reductase)
Source identifiers: KEGG R06682, MetaCyc RXN-14818, Rhea 37411, ModelSEED rxn39749
MetaNetX MNXR110448
